Regulon: FMN regulon
Species: Clostridium acetobutylicum ATCC 824
Database: RegPrecise 3
Biological process: Riboflavin biosynthesis
Effector: Flavin mononucleotide
Regulator family: RF00050
Regulog: FMN - Clostridiaceae
Regulator type: RNA regulatory element
Size: 5 genes in 2 operons
Method: comparative genomics reconstruction; positions are relative to the first gene's start codon

Regulated operons:
- ribD-ribE-ribBA-ribH. Element: ATGTTCTTCAGGGAT... at -170 (score 110.4). Genes: ribD (CAC0590): Diaminohydroxyphosphoribosylaminopyrimidine deaminase (EC 3.5.4.26) / 5-amino-6-(5-phosphoribosylamino)uracil reductase (EC 1.1.1.193); ribE (CAC0591): Riboflavin synthase alpha chain (EC 2.5.1.9); ribBA (CAC0592): 3,4-dihydroxy-2-butanone 4-phosphate synthase / GTP cyclohydrolase II (EC 3.5.4.25); ribH (CAC0593): 6,7-dimethyl-8-ribityllumazine synthase (EC 2.5.1.9).
- ribU. Element: GAATGATCTTCAGGG... at -198 (score 121.5). Genes: ribU (CAC2841): Substrate-specific component RibU of riboflavin ECF transporter.
